Operon: aldA
Species: Escherichia coli K-12 MG1655
Database: RegulonDB 14.5
Location: 1488232-1489671, forward strand
Promoter sequences: the transcription start is the capital letter

Genes in order:
1. aldA (b1415): aldehyde dehydrogenase A

Transcription units:
- aldA, from promoter aldAp (sigma70), start -42 from aldA, sequence cccttcacagaattgtcctttcacgattccgtctctctgatgattgatgttaattaacaaTgtattcaccgaaaacaaaca; activated by MarA, Rob, SoxS, CRP-cyclic-AMP; repressed by FNR, ArcA-phosphorylated, DnaA-ATP. Strong evidence, PMID 3275622, 3298215, 9880556, 30810277.
